melissate (cpd24920) in ModelSEED biochemistry

formula C30H59O2, charge -1, mass 452.0; SMILES CCCCCCCCCCCCCCCCCCCCCCCCCCCCCC(=O)[O-]; InChIKey VHOCUJPBKOZGJD-UHFFFAOYSA-M

Synonyms: CH3-[CH2]28-COO(-); Triacontanoat; melissic acid; myricic acid; n-triacontanoate; n-triacontanoic acid; triacontanoate; triacontanoic acid

MetaCyc CPD-7837; ChEBI 31004

Formed in:
- H2O + NAD + triacontanal => NADH + 2 H+ + melissate (rxn19114, EC 1.2.1.5)
- H2O + NADP + triacontanal => NADPH + 2 H+ + melissate (rxn36532, EC 1.2.1.5)
- H2O + NADP + 2 H+ + 21,24-triacontadienal => NADPH + melissate (rxn36533, EC 1.2.1.5)
- H2O + NAD + 2 H+ + 21,24-triacontadienal => NADH + melissate (rxn36534, EC 1.2.1.5)
- H2O + NADP + 5-triacontenal => NADPH + melissate (rxn36535, EC 1.2.1.5)
- H2O + NAD + 5-triacontenal => NADH + melissate (rxn36536, EC 1.2.1.5)
- H2O + NADP + 16-triacontenal => NADPH + melissate (rxn36537, EC 1.2.1.5)
- H2O + NAD + 16-triacontenal => NADH + melissate (rxn36538, EC 1.2.1.5)
- H2O + triacontanoyl-CoA => CoA + H+ + melissate (rxn60212)
Consumed in:
- O2 + melissate + reduced [NADPH--hemoprotein reductase] <=> H2O + H+ + omega-hydroxy-triacontanoate + oxidized [NADPH--hemoprotein reductase] (rxn52940)
- O2 + Reduced flavin + melissate <=> H2O + H+ + Flavin + omega-hydroxy-triacontanoate (rxn57619)